Kinetic measurements of one enzymatic reaction
Homo sapiens: ABC-type heme transporter (EC 7.6.2.5), ABCB6 (Q9NP58). Source: Cryo-electron microscopy structure of human ABCB6 transporter (PMID 33007128).
  - forward direction; cofactor Reduced glutathione; recombinant; 37 °C; concentration(Reduced glutathione) 0 to 0.005 M, Vmax 1.377e-06 ± 2.667e-08 mol s^-1 g^-1, Km(Reduced glutathione) 5.1e-05 ± 8e-06 M, concentration(Hemin) 1e-05 M, concentration(ATP) 0.002 M, concentration(unknown compound) 0.1 mg/ml
  - forward direction; cofactor Reduced glutathione; recombinant; 37 °C; concentration(ATP) 0.002 M, Km(Hemin) 1.9e-07 ± 2.3e-08 M, concentration(Reduced glutathione) 0.001 M, concentration(unknown compound) 0.1 mg/ml, Vmax 1.327e-06 ± 3.167e-08 mol s^-1 g^-1, concentration(Hemin) 0 to 2e-05 M
  - forward direction; rate law Michaelis-Menten; recombinant; 37 °C; kcat 0.12 ± 0.04667 s^-1, Km(ATP) 4.04e-05 ± 1.6e-07 M, concentration(ATP) 0 to 0.005 M, concentration(unknown compound) 0.1 mg/ml

Reaction: ATP + H2O + Hemin <-> ADP + Phosphate + H+ + Hemin (SABIO-RK)